Murine Gammaherpesvirus M2 Protein Induction of IRF4 via the NFAT Pathway Leads to IL-10 Expression in B Cells
Murine Gammaherpesvirus M2 Protein Induction of IRF4 via the NFAT Pathway Leads to IL-10 Expression in B Cells. Udaya S. Rangaswamy, et al. PLoS Pathog. 2014 Jan;10(1):e1003858. PMC3879372, F10

Upon BCR engagement, multiple protein kinases including Src family kinases (Lyn,Fyn,Src,Blk,Yes), Syk, Btk get activated leading to the activation of PLCγ2.Activated PLCγ2 catalyzes the hydrolysis of phosphatidylinositol-4,5-biphosphate [(PtdIns(4,5)P2] to DAG and IP3. Binding of IP3 to its receptor on the ER membrane leads to release of ER Ca2+ stores. However, this increase in Ca2+ is only transient and following depletion of ER Ca2+ stores, an influx of extracellular Ca2+ occurs (termed as SOCE-Store Operated Calcium Entry). This prolonged and sustained increase in Ca2+ leads to activation of the Calcineurin-NFAT pathway. In the case of M2, Miranda et al have shown that M2 can interact with Fyn and PLCγ2. Our model suggests that interaction of M2 with proximal membrane signaling molecules such as Src kinase and/or PLCγ2 potentially mimics events that occur upon BCR engagement resulting in the Ca2+ mediated activation of the NFAT pathway. Induction of IRF4 by M2 is dependent, at least partially by the activation of NFAT pathway. IRF4 can activate regulatory elements in the IL-10 promoter locus (termed CNS-Conserved Noncoding Sequences) in T cells and in our case, in B cells as well. These series of events leads to eventual increase in the levels of IL-10 observed upon induction of M2.

Text mining of the figure suggests these Homo sapiens genes: IL10, PLCG2, SRC, STIM1, IRF4
Text mining of the figure suggests these Mus musculus genes: Il10, Plcg2, Src, Stim1, Irf4
